Curated chemical-gene interactions, Comparative Toxicogenomics Database
Organism: Homo sapiens

The compound results in increased phosphorylation of protein:
- MAPK1, MAPK3 (PMID 25246272)

The compound results in increased cleavage of protein:
- PARP1 (PMID 25246272)

Interactions in context:
- the compound inhibits the reaction [Cadmium Chloride results in increased expression of ATF4] (PMID 24057571)
- the compound inhibits the reaction [Fenretinide results in increased phosphorylation of GSK3B protein] (PMID 25246272)
- the compound inhibits the reaction [Fenretinide results in increased expression of HMOX1 protein] (PMID 25246272)
- the compound inhibits the reaction [Fenretinide results in increased phosphorylation of MAPK1 protein] (PMID 25246272)
- the compound inhibits the reaction [Fenretinide results in increased phosphorylation of MAPK3 protein] (PMID 25246272)
- the compound inhibits the reaction [Fenretinide results in increased cleavage of PARP1 protein] (PMID 25246272)

Effects on cell and tissue processes:
- the compound promotes the reaction [Fenretinide results in increased positive regulation of cell death], in Retina, Cell Line, Tumor (PMID 25246272)

Compound: BI D1870 (MeSH C516541)
